MNXR197524: reaction in the MetaNetX namespace

Reaction: 3-[(2Z,4Z)-5-carbamoyl-3-(dimethylamino)-4-hydroxypenta-2,4-dien-1-yl]-1,8-dihydroxy-4-methylnaphthalene-2-carboxylate + H(+) = (2Z)-4-{9,10-dihydroxy-5-methyl-1-oxo-3H,4H-naphtho[2,3-c]pyran-3-yl}-4-(dimethylamino)-3-hydroxybut-2-enamide
Mass and charge balanced.
Compounds:
- 3-[(2Z,4Z)-5-carbamoyl-3-(dimethylamino)-4-hydroxypenta-2,4-dien-1-yl]-1,8-dihydroxy-4-methylnaphthalene-2-carboxylate (MNXM1368578; seedM:cpd34016), C20H21N2O6, charge -1, SMILES CC1=C(C/C=C(/C(=O)CC(N)=O)N(C)C)C(C(=O)[O-])=C(O)C2=C(O)C=CC=C12
- H(+) (MNXM1; mnx:PROTON), H, charge 1, SMILES [H+]
- (2Z)-4-{9,10-dihydroxy-5-methyl-1-oxo-3H,4H-naphtho[2,3-c]pyran-3-yl}-4-(dimethylamino)-3-hydroxybut-2-enamide (MNXM1368609; seedM:cpd32475), C20H22N2O6, charge 0, SMILES CC1=C2CC(C(C(=O)CC(N)=O)N(C)C)OC(=O)C2=C(O)C2=C(O)C=CC=C12

The same reaction in each source database:
- ModelSEED rxn43413: H+ + 3-[(2Z,4Z)-5-carbamoyl-3-(dimethylamino)-4-hydroxypenta-2,4-dien-1-yl]-1,8-dihydroxy-4-methylnaphthalene-2-carboxylate = (2Z)-4-{9,10-dihydroxy-5-methyl-1-oxo-3H,4H-naphtho[2,3-c]pyran-3-yl}-4-(dimethylamino)-3-hydroxybut-2-enamide
